Pathway figure: Central metabolism
Paper: Impact of the solvent capacity constraint on E. coli metabolism. Alexei Vazquez, et al. BMC Syst Biol. 2008;2:7-7. PMC2270259, F3
Automatic matches of the figure's words to Homo sapiens gene names (unchecked): IH, MAL, CIT

Caption: Predicted vs. measured metabolic fluxes in the E. coli central metabolism. Comparisons between the FBAwMC-predicted- (orange plots) and measured (blue plots) fluxes as a function of growth/dilution rates for selected reactions in the central carbon metabolism of E. coli. The experimental flux measurements were performed at dilution rates 0.1, 0.25, 0.4, 0.55 and 0.72 h-1. Selected reactions of glycolysis (red boxes), the first reaction of the pentose phosphate pathway (zwf) (magenta box), the TCA cycle (blue boxes), acetate excretion pathway (green boxes) and the reactions catalyzed by ppc and aceE connecting the glycolytic- and TCA pathways (yellow boxes) are shown. The solid black circles represent the denoted metabolites while the black arrows represent metabolic reactions labeled by the genes encoding the enzymes catalyzing the respective reactions (see Table S1 in Additional file 4 for the list of abbreviations and information on enzymes encoded by listed genes). The error bars for predicted fluxes indicate the standard deviation over 1,000 choices of the crowding coefficients among the list of values estimated for ~100 E. coli enzymes, whereas the error bars for the experimental fluxes represent the standard deviations for three independent measurements.
